Organism: Homo sapiens

Regulation collected from pathway and interaction resources:
E2F4 (Transcription factor E2F4) regulates transcription of [this gene product] [HTRIdb; PMID 17531812]

Intercellular roles and location: intracellular

Target: FAM185A
Identifier: Q8N0U4
Protein name: Protein FAM185A